Ortholog: SAM-dependent 3''-N-methyltransferase
KEGG ortholog K20592
Symbol: genN
EC: 2.1.1.-

Reactions catalysed:
* S-Adenosyl-L-methionine + 3''-Amino-3''-deoxygentamicin A2 <=> S-Adenosyl-L-homocysteine + Gentamicin A (R11292)

Pathways:
* Neomycin, kanamycin and gentamicin biosynthesis (map00524)
* Biosynthesis of secondary metabolites (map01110)

Cross-references:
* COG: COG2890

References:
* Ni X et al. Biosynthesis of 3''-demethyl-gentamicin C components by genN disruption strain of Micromonospora echinospora and test their antimicrobial activities in vitro. Microbiol Res 185:36-44 (2016) doi:10.1016/j.micres.2016.01.005
* Huang C et al. Delineating the biosynthesis of gentamicin x2, the common precursor of the gentamicin C antibiotic complex. Chem Biol 22:251-61 (2015) doi:10.1016/j.chembiol.2014.12.012
